Caption: Simplified schematic diagram of the biosynthetic pathway of tetrapyrrole macrocyclic compounds. ALA = δ-aminolevulinic acid; PBG = porphobilinogen; UPBG III = uroporphyrinogen III
Paper: Microbial Pigments: Major Groups and Industrial Applications. João Vitor de Oliveira Barreto, et al. Microorganisms. 2023 Dec;11(12). PMC10745774, F5
Pathway figure: Simplified schematic diagram of the biosynthetic pathway of tetrapyrrole macrocyclic compounds
